# ITGAM
Type: protein
Organism: Homo sapiens
Identifier: P11215
Protein name: Integrin alpha-M

Curated causal relations that act on it:
C5AR1 (C5a anaphylatoxin chemotactic receptor 1) increases the expression of ITGAM (indirect).
  Evidence (PMID 1847994): The C5a receptor mediates the pro-inflammatory and chemotactic actions of the complement anaphylatoxin C5a. In addition to stimulating chemotaxis, granule enzyme release and superoxide anion production, this receptor stimulates upregulation of expression and activity of the adhesion molecule MAC-1, and of CR1, and a decrease in cell-surface glycoprotein 100MEL-14 on neutrophils.

C5AR2 (C5a anaphylatoxin chemotactic receptor 2) increases the expression of ITGAM (indirect).
  Evidence (PMID 1847994): The C5a receptor mediates the pro-inflammatory and chemotactic actions of the complement anaphylatoxin C5a. In addition to stimulating chemotaxis, granule enzyme release and superoxide anion production, this receptor stimulates upregulation of expression and activity of the adhesion molecule MAC-1, and of CR1, and a decrease in cell-surface glycoprotein 100MEL-14 on neutrophils.

SPI1 (Transcription factor PU.1) increases the expression of ITGAM by transcriptional regulation (indirect).
  Evidence (PMID 12393465; Homo sapiens): CD11b is regulated by PU.1 and its promoter contains putative binding sites of AML1. In this case AML1-ETO interaction and down-regulation of important myeloid transcription factors like PU.1 and AML1 could explain the lower CD11b expression